Regulated entity: 17beta-estradiol
Type: small molecule
Organism: Homo sapiens
Identifier: CHEBI:16469

Curated causal relations that act on it:
1. CYP19A1 (Aromatase) up-regulates the quantity of 17beta-estradiol (small molecule) by chemical modification.
  Evidence (PMID 27702664; Homo sapiens, ovary): The cytochrome P450 aromatase is involved in the last step of sex hormones biosynthesis by converting androgens into estrogens.  Human aromatase (CYP19A1) is a membrane-bound class II cytochrome P450 that converts androgens into estrogens [1], [2], [3], [4]. Specifically, the enzyme is involved sex hormones biosynthesis where it is responsible for the conversion of androstenedione, testosterone and 16alpha-hydroxytestosterone into estrone, estradiol and estriol, respectively
  Evidence (PMID 395188; Homo sapiens): Studies show that aromatization (a reaction sequence unique in steroid biosynthesis) of androgens to estrogens is not limited to the female reproductive organs but also occurs in extragonadal tissue. Aromatization involves the loss of the angular C-19 methyl group and cis elimination of the 1beta and 2beta hydrogens from the androgen precursors, androstenedione and testosterone, to yield estrone and estradiol, respectively. In men, the production of estrone is 18 ug/day and is mainly extraglandular. Aromatase activity has also been shown in a variety of tissues in mammalian and other species.
2. CYP1B1 (Cytochrome P450 1B1) up-regulates the quantity of 17beta-estradiol (small molecule) by chemical modification.
  Evidence (PMID 8790407; Homo sapiens, MCF-7 cell): These studies demonstrate that human P450 1B1 is a catalytically efficient E2 4-hydroxylase that is likely to participate in endocrine regulation and the toxicity of estrogens.
3. HSD17B1 (17-beta-hydroxysteroid dehydrogenase type 1) up-regulates the quantity of 17beta-estradiol (small molecule) by chemical modification.
  Evidence (PMID 8994190; in vitro): Human 17 beta-hydroxysteroid dehydrogenase (17-HSD) type 1 catalyzes the conversion of the low activity estrogen, estrone, into highly active estradiol, both in the gonads and in target tissues.
4. HSD17B11 (Estradiol 17-beta-dehydrogenase 11) up-regulates the quantity of 17beta-estradiol (small molecule) by chemical modification.
  Evidence (PMID 16166196; Homo sapiens, zona reticulata): A novel 17beta-hydroxysteroid dehydrogenase (17beta-HSD) chronologically named type 12 17beta-HSD (17beta-HSD12), that transforms estrone (E1) into estradiol (E2) was identified by sequence similarity with type 3 17beta-HSD (17beta-HSD3) that catalyzes the formation of testosterone from androstenedione in the testis.
5. HSD17B2 (17-beta-hydroxysteroid dehydrogenase type 2) up-regulates the quantity of 17beta-estradiol (small molecule) by chemical modification.
  Evidence (PMID 8099587; in vitro): 17 beta-HSD type 2 was capable of catalyzing the interconversion of testosterone and androstenedione as well as estradiol and estrone.
6. SULT1E1 (Sulfotransferase 1E1) up-regulates the quantity of 17beta-estradiol (small molecule) by chemical modification.
  Evidence (PMID 7779757; in vitro): HEST-1 maximally sulfates β-estradiol and estrone at concentrations of 20 nM.
7. 17beta-estradiol 3-sulfate(1-) (small molecule) up-regulates the quantity of 17beta-estradiol (small molecule) as its precursor.
  Evidence (PMID 7779757; in vitro): HEST-1 maximally sulfates β-estradiol and estrone at concentrations of 20 nM.
8. 4-hydroxy-17beta-estradiol (small molecule) up-regulates the quantity of 17beta-estradiol (small molecule) as its precursor.
  Evidence (PMID 8790407; Homo sapiens, MCF-7 cell): These studies demonstrate that human P450 1B1 is a catalytically efficient E2 4-hydroxylase that is likely to participate in endocrine regulation and the toxicity of estrogens.
9. estrone (small molecule) up-regulates the quantity of 17beta-estradiol (small molecule) as its precursor.
  Evidence (PMID 8099587; in vitro): 17 beta-HSD type 2 was capable of catalyzing the interconversion of testosterone and androstenedione as well as estradiol and estrone.
  Evidence (PMID 8994190; in vitro): Human 17 beta-hydroxysteroid dehydrogenase (17-HSD) type 1 catalyzes the conversion of the low activity estrogen, estrone, into highly active estradiol, both in the gonads and in target tissues.
  Evidence (PMID 16166196; Homo sapiens, zona reticulata): A novel 17beta-hydroxysteroid dehydrogenase (17beta-HSD) chronologically named type 12 17beta-HSD (17beta-HSD12), that transforms estrone (E1) into estradiol (E2) was identified by sequence similarity with type 3 17beta-HSD (17beta-HSD3) that catalyzes the formation of testosterone from androstenedione in the testis.
10. testosterone (small molecule) up-regulates the quantity of 17beta-estradiol (small molecule) as its precursor.
  Evidence (PMID 27702664; Homo sapiens, ovary): The cytochrome P450 aromatase is involved in the last step of sex hormones biosynthesis by converting androgens into estrogens.  Human aromatase (CYP19A1) is a membrane-bound class II cytochrome P450 that converts androgens into estrogens [1], [2], [3], [4]. Specifically, the enzyme is involved sex hormones biosynthesis where it is responsible for the conversion of androstenedione, testosterone and 16alpha-hydroxytestosterone into estrone, estradiol and estriol, respectively